# CcmR - Cyanobacteria

Organism: Cyanobacteria
Source: RegPrecise 3
Regulator type: Transcription factor
Regulation mode: repressor
Genomes: Synechococcus elongatus PCC 7942 (6 genes); Synechocystis sp. PCC 6803 (31 genes); Synechococcus sp. PCC 7002 (18 genes); Cyanothece sp. PCC 8801 (16 genes); Cyanothece sp. ATCC 51142 (22 genes); Nostoc sp. PCC 7120 (6 genes); Thermosynechococcus elongatus BP-1 (12 genes); Gloeobacter violaceus PCC 7421 (10 genes); Synechococcus sp. JA-3-3Ab (5 genes); Cyanothece sp. PCC 7425 (15 genes); Microcystis aeruginosa NIES-843 (14 genes)
Most common sites: ATAGACTTTTGACTAA, ATAGATTTTTGTCTAT, ATAGATTTTTATCTAT, ATTGACTTAGCTCTAT, ATAGACTTAAATCTAT, ATAGACAGGAATCTAT

Regulated gene orthologs, most conserved first:
- ccmR (Carbon assimilation transcriptional regulator, LysR family): 10 of 11 genomes (Synpcc7942_1310, sll1594, SYNPCC7002_A0171, PCC8801_3406, cce_3731, all0862, tlr2037, gll1001, Cyan7425_3855, MAE_62070)
- cmpA (Bicarbontate ABC transporter, substrate-binding protein): 9 of 11 genomes (Synpcc7942_1488, slr0040, PCC8801_3521, cce_0305, null, gvip279, CYA_0894, Cyan7425_4925, MAE_19990)
- cmpB (Bicarbontate ABC transporter, permease protein): 8 of 11 genomes (Synpcc7942_1489, slr0041, PCC8801_3520, cce_0304, null, gvip280, Cyan7425_4924, MAE_20000)
- cmpC (Bicarbontate ABC transporter, ATP-binding protein 1): 8 of 11 genomes (Synpcc7942_1490, slr0043, PCC8801_3519, cce_0303, null, gvip282, Cyan7425_4923, MAE_20010)
- cmpD (Bicarbontate ABC transporter, ATP-binding protein 2): 8 of 11 genomes (Synpcc7942_1491, slr0044, PCC8801_3518, cce_0302, null, gvip283, Cyan7425_4922, MAE_20020)
- sbtA (High-affinity, low-flux sodium dependent bicarbonate transporter): 8 of 11 genomes (Synpcc7942_1475, slr1512, SYNPCC7002_A0470, PCC8801_1249, cce_2939, all2134, Cyan7425_5063, MAE_62090)
- ndhF3 (NADH dehydrogenase subunit F): 8 of 11 genomes (sll1732, SYNPCC7002_A0172, PCC8801_4247, cce_0603, alr4156, gvip132, CYA_0640, MAE_15120)
- ndhD3 (NADH dehydrogenase subunit D): 8 of 11 genomes (sll1733, SYNPCC7002_A0173, PCC8801_4249, cce_0604, alr4157, gvip133, CYA_0639, MAE_15140)
- sbtB (Predicted membrane protein): 7 of 11 genomes (slr1513, SYNPCC7002_A0472, PCC8801_1248, cce_2937, all2133, Cyan7425_5062, MAE_62100)
- mnhC (Na/H antiporter, subunit C): 6 of 11 genomes (slr2006, SYNPCC7002_A2373, PCC8801_2762, cce_1686, tll1818, Cyan7425_3542)
- mnhD (Na/H antiporter, subunit D): 6 of 11 genomes (slr2007, SYNPCC7002_A2374, PCC8801_2761, cce_1685, tll1817, Cyan7425_3543)
- mnhE (Predicted Na/H antiporter, subunit E): 6 of 11 genomes (slr2010, SYNPCC7002_A2376, PCC8801_2760, cce_1684, tll1816, Cyan7425_3544)
- cupA (CO2 uptake protein): 6 of 11 genomes (sll1734, SYNPCC7002_A0174, PCC8801_4250, cce_0605, gvip134, CYA_0638)
- mnhF (Na/H antiporter, subunit F): 5 of 11 genomes (ssr3409, SYNPCC7002_A2377, cce_1683, tsl1815, Cyan7425_3545)
- mnhG (Na/H antiporter, subunit G): 5 of 11 genomes (ssr3410, SYNPCC7002_A2378, cce_1682, tsl1814, Cyan7425_3546)
- slr2011 (Predicted subunit of the Na/H antiporter): 5 of 11 genomes (slr2011, SYNPCC7002_A2379, cce_1681, tll1813, Cyan7425_3547)
- mnhB (Na/H antiporter, subunit B): 5 of 11 genomes (slr2012, SYNPCC7002_A2380, cce_1680, tll1812, Cyan7425_3548)
- cupS (CO2 uptake transporter, small subunit): 5 of 11 genomes (sll1735, SYNPCC7002_A0175, alr1320, glr1006, CYA_0636)
- glpX (Fructose-1,6-bisphosphatase II): 4 of 11 genomes (slr2094, PCC8801_3646, cce_3974, MAE_30020)
- bicA (Bicarbonate transporter): 3 of 11 genomes (sll0834, SYNPCC7002_A2371, cce_1689)
- nhaS (Predicted sodium/hydrogen exchanger): 3 of 11 genomes (SYNPCC7002_A2372, cce_1688, MAE_62110)
- cce_1687 (Predicted membrane protein (COG3431)): 3 of 11 genomes (PCC8801_1398, cce_1687, Cyan7425_4921)
- porB (Low-CO2 inducible, outer membrane bicarbonate porin): 2 of 11 genomes (slr0042, SYNPCC7002_G0011)
- ecaB2 (Periplasmic carbonic anhydrase): 2 of 11 genomes (PCC8801_4248, MAE_15130)
- ecaB (Periplasmic carbonic anhydrase): 1 of 11 genomes (gvip281)
- Synpcc7942_2328 (Predicted permease): 1 of 11 genomes (MAE_62080)

Biological process: Carbon dioxide fixation
Regulator family: LysR
